Pathway figure: Mevalonate pathway, highlighting the inhibition of HMG-CoA reductase using simvastatin
Paper: SMARCB1 Deficiency as a Driver of the Hallmarks of Cancer in Rhabdoid Tumours: Novel Insights into Dysregulated Energy Metabolism, Emerging Targets, and Ongoing Clinical Trials. Abdul L. Shakerdi, et al. Metabolites. 2025 May;15(5). PMC12113536, F3

Caption: The mevalonate pathway, highlighting the inhibition of HMG-CoA reductase using simvastatin. ‘HMG-CoA’ denotes β-Hydroxy β-methylglutaryl-CoA. Figure created using BioRender.com
